Pathway figure: FTD-related MAPT mutations and the potential impact of melatonin as an inducer of Nrf2
Paper: Melatonin-Mediated Nrf2 Activation as a Potential Therapeutic Strategy in Mutation-Driven Neurodegenerative Diseases. Lucía Íñigo-Catalina, et al. Antioxidants (Basel). 2025 Oct;14(10). PMC12561126, F1
Text mining of the figure suggests these Homo sapiens genes: APP, PSEN1, PSEN2, APOE, TREM2, KEAP1

Caption: FTD-related MAPT mutations and the potential impact of melatonin as an inducer of Nrf2. Top left: AD has been linked to mutations in APP, PSEN1, PSEN2, APOE, TREM2, and PLGC2 genes, as well as abnormal forms of tau which maintain the 3R/4R isoform balance. Top right: Specific MAPT mutations, which are known to dysregulate the 3R/4R isoforms equilibrium, are directly associated with FTD. Bottom left: MAPT gene mutations present an inverse correlation with the Nrf2 pathway, whose molecular mechanisms remain unknown. Bottom right: Melatonin is already known to trigger beneficial effects in AD models through Nrf2 activation, and a similar protective role is suggested for familial FTD models. Created with BioRender 201
